Curated model of A. baumannii AB5075 (BioModels MODEL2406250009): Isoquinoline alkaloid biosynthesis
Organism: Acinetobacter baumannii AB5075
2 reactions and 6 genes.
The model assigns no subsystems; reactions are grouped by the KEGG pathway of their KEGG reaction, so a group may be only a fragment of its pathway.

1. 4-(2-Aminoethyl)-1,2-benzenediol:oxygen oxidoreductase(deaminating)(flavin-containing) (42A12BOOXpp), EC 1.4.99.4, 1.4.3.21, 1.4.3.4, 1.4.9.2
   Dopamine + H2O + O2 -> 3,4-Dihydroxyphenylacetaldehyde + Hydrogen peroxide + Ammonium  (periplasm)
   Genes: ABUW_1867

2. Tyrosine transaminase (TYRTA), EC 2.6.1.1, 2.6.1.5, 2.6.1.57, 2.6.1.9
   2-Oxoglutarate + L-Tyrosine <-> 3-(4-Hydroxyphenyl)pyruvate + L-Glutamate  (cytosol)
   Genes: ABUW_1715 or ABUW_0202 or ABUW_0110 or ABUW_1043 or ABUW_3810

Genes: ABUW_1867, ABUW_1715, ABUW_0202, ABUW_0110, ABUW_1043, ABUW_3810